Influence of Arginine Methylation in Immunity and Inflammation
The Influence of Arginine Methylation in Immunity and Inflammation. Nivine Srour, et al. J Inflamm Res. 2022;15:2939-2958. PMC9114649, F3

The role of PRMT5 during inflammation. Protein arginine methyltransferase 5 (PRMT5) positively regulates the nuclear factor kappa B (NF-κB) pathway. Pattern recognition receptor (PRR) stimulation by tumor necrosis factor-alpha (TNF-α) and interleukin-1 beta (IL-1β) results in the activation of inhibitor of kappa B (IκB) kinase (IKK). IKK activation leads to proteasomal degradation of IκB alpha (IκBα). This liberates NF-κB and allows PRMT5 to symmetrically dimethylate (Rme2s) the NF-κB subunit, RelA/p65, at R30. Symmetric dimethylation of NF-κB increases its affinity for kappa B (κB) sites with the consensus sequence 5’-GGGRNYYYCC-3’, where R is an unspecified purine, Y is an unspecified pyrimidine, and N is any nucleotide, and this supports the activation of promoters regulating NF-κB target genes. Symmetric dimethylation of NF-κB is postulated to function as an early response in NF-κB activation.

Possible Homo sapiens genes, matched automatically to the figure's text: IL1B, TNF, PRMT5, TRAF1, NFKBIA, CXCL10, CCL20, CXCL11
